Enzyme: aspergillopepsin II
EC 3.4.23.19
Class: Hydrolases > Acting on peptide bonds (peptidases) > Aspartic endopeptidases
Also called: proteinase A; proctase A; Aspergillus niger var. macrosporus aspartic proteinase

Reaction
* Preferential cleavage in B chain of insulin: Asn3!Gln, Gly13!Ala, Tyr26!Thr

Comment
* Isolated from Aspergillus niger var. macrosporus, distinct from proteinase B (see aspergillopepsin I) in specificity and insensitivity to pepstatin. In peptidase family G1 (scytalidopepsin B family). Formerly included in EC 3.4.23.6

History
* EC 3.4.23.19 created 1992 (EC 3.4.23.6 created 1992 (EC 3.4.23.6 created 1961 as EC 3.4.4.17, transferred 1972 to EC 3.4.23.6, modified 1981 [EC 3.4.23.7, EC 3.4.23.8, EC 3.4.23.9, EC 3.4.23.10, EC 3.4.99.1, EC 3.4.99.15 and EC 3.4.99.25 all created 1972 and incorporated 1978], part incorporated 1992)

References
* Chang WJ et al. The structure and function of acid proteases. VI. Effects of acid protease-specific inhibitors on the acid proteases from Aspergillus niger var. macrosporus. J Biochem 80:975-81 (1976) PMID:12156
* Iio K and Yamasaki M. Specificity of acid proteinase A from Aspergillus niger var. macrosporus towards B-chain of performic acid oxidized bovine insulin. Biochim Biophys Acta 429:912-24 (1976) PMID:1268233
